Phosphatidylethanolamine Biosynthesis PE(9D5/13M5) (SMP0030365, PW031247)

Organism: Homo sapiens
Category: Metabolite Pathway / Metabolic

Description:
Phosphatidylethanolamines (PE) are a class of phospholipids that incorporate a phosphoric acid headgroup into a diacylglycerol backbone. They are the second most abundant phospholipid in eukaryotic cell membranes, and contrary to phosphatidylcholine, it is concentrated with phosphatidylserine in the cell membrane's inner leaflet. In Homo sapiens, there exist two phosphatidylethanolamine biosynthesis pathways. In the visualization, all enzymes that are dark green in colour are membrane-localized. The first pathway synthesizes phosphatidylethanolamine from ethanolamine via the Kennedy pathway. First, the cytosol-localized enzyme choline/ethanolamine kinase catalyzes the conversion of choline into phosphocholine. Second, choline-phosphate cytidylyltransferase, localized to the endoplasmic reticulum membrane, catalyzes the conversion of phosphocholine to CDP-choline. Last, choline/ethanolaminephosphotransferase catalyzes phosphatidylcholine biosynthesis from CDP-choline. It requires either magnesium or manganese ions as cofactors. Phosphatidylethanolamine is also synthesized from phosphatidylserine at the mitochondrial inner membrane by phosphatidylserine decarboxylase. Phosphatidylserine, itself, is synthesized using a base-exchange reaction with phosphatidylcholine. This reaction is catalyzed by phosphatidylserine synthase which is located in the endoplasmic reticulum membrane.

Proteins:
Phosphatidylserine synthase 1 (PTDSS1, P48651); Phosphatidylserine decarboxylase proenzyme (PISD, Q9UG56); Ethanolamine-phosphate cytidylyltransferase (PCYT2, Q99447); Choline/ethanolaminephosphotransferase 1 (CEPT1, Q9Y6K0); Choline kinase alpha (CHKA, P35790)

Metabolites:
Adenosine diphosphate; Adenosine triphosphate; CDP-Ethanolamine; Carbon dioxide; Choline; Cytidine monophosphate; Cytidine triphosphate; DG(9D5/13M5/0:0); Ethanolamine; Hydrogen Ion; L-Serine; O-Phosphoethanolamine; PC(9D5/13M5); PE(9D5/13M5); PS(9D5/13M5); Pyrophosphate

Reactions and transport:
1. PC(9D5/13M5) + L-Serine => PS(9D5/13M5) + Choline; enzyme: Phosphatidylserine synthase 1 (PTDSS1); EC 2.7.8.-
2. PS(9D5/13M5) => Carbon dioxide + PE(9D5/13M5); enzyme: Phosphatidylserine decarboxylase proenzyme (PISD)
3. Ethanolamine + Adenosine triphosphate => Adenosine diphosphate + Hydrogen Ion + O-Phosphoethanolamine; enzyme: Choline kinase alpha (CHKA); EC 2.7.1.82
4. Cytidine triphosphate + O-Phosphoethanolamine => CDP-Ethanolamine + Pyrophosphate; enzyme: Ethanolamine-phosphate cytidylyltransferase (PCYT2); EC 2.7.7.14
5. CDP-Ethanolamine + DG(9D5/13M5/0:0) => Cytidine monophosphate + PE(9D5/13M5); enzyme: Choline/ethanolaminephosphotransferase 1 (CEPT1)

Linked pathways:
Phosphatidylcholine Biosynthesis via PC(9D5/13M5)

References:
PMID 22791820, PMID 10893425, PMID 19915674, PMID 1618328, PMID 16554811, PMID 15489334, PMID 9083101, PMID 14702039